Signalling pathways trigger by protease-activated receptor 2 activation in the collecting duct
New insights into sodium transport regulation in the distal nephron: Role of G-protein coupled receptors. Luciana Morla, et al. World J Biol Chem. 2016 Feb 26;7(1):44-63. PMC4768124, Figure 3

Signalling pathways trigger by protease-activated receptor 2 activation in the collecting duct. In this segment, protease-activated receptor (PAR) 2 activation increases the NKA activity in the principal cells and the Pds/Na+-driven bicarbonate/Cl- exchanger (NDBCE) system in the B-IC. Both processes involved the activation of the ERK1/2 pathway. CD: Collecting duct; PAR: Protease-activated receptor.
